A glycan

[Properties]
* Mass: 1638.5 (Cer)
* Composition: (Gal)3 (Glc)1 (GlcNAc)2 (LFuc)2 (Neu5Ac)1 (Cer)1

[Classification]
* Glycan epitopes [br08111.html]

The glycan described above: VI3NeuAcIII3V3Fuc2nLc6
KEGG glycan G00195
Also called: Sialyl Lewis X-i antigen; SLX; (Gal)3 (Glc)1 (GlcNAc)2 (LFuc)2 (Neu5Ac)1 (Cer)1

[References]
* Holmes EH et al. Synthesis of type 1 and 2 lacto series glycolipid antigens in human colonic adenocarcinoma and derived cell lines is due to activation of a normally unexpressed beta 1----3N-acetylglucosaminyltransferase. J Biol Chem 262:15649-58 (1987) PMID:2960671
* Nakagoe T et al. Serological and immunohistochemical studies on sialylated carbohydrate antigens in colorectal carcinoma. Gastroenterol Jpn 26:303-11 (1991) PMID:1716232
